ICL (Interstrand crosslinks)
Signalling relations curated in SPIKE. Organism: Homo sapiens.
A potent form of DNA damage in which the strands are
covalently linked by a bifunctional chemical.

Upstream: ERCC1-XPF(ERCC4) activates (+) the regulation of DSB by ICL, acting on ICL [de Laat 1998, PMID 9525876]
Upstream: MUS81-EME1 activates (+) the regulation of DSB by ICL, acting on ICL [McCabe 2009, PMID 19452447]
Upstream: DNA Interstrand Cross-Linkers activates (+) ICL [Millard 2004, PMID 15358058]
Downstream: ICL activates (+) FANCM by physical interaction [Yan 2010, PMID 20347428]
Downstream: ICL activates (+) MHF by physical interaction, acting on CENPX [Yan 2010, PMID 20347428]
Downstream: ICL activates (+) HMGB1 [Rahn 2010, PMID 20658648]
Downstream: ICL activates (+) DSB [McCabe 2009, PMID 19452447]
Downstream: ICL activates (+) Replication fork collapse [Wang 2008, PMID 18786657]
Downstream: ICL activates (+) Transcription arrest [Derheimer 2009, PMID 19064630]
Downstream: ICL activates (+) GG-NER [Zhao 2009, PMID 19468048]
Downstream: ICL activates (+) MutS-beta complex by physical interaction, acting on MSH2 [Zhao 2009, PMID 19468048]
Downstream: ICL activates (+) TCR [Zheng 2003, PMID 12509472]
Downstream: ICL activates (+) XPA-RPA by physical interaction, acting on XPA [Zhao 2009, PMID 19468048]
Downstream: ICL activates (+) XPC-HRAD23B by physical interaction, acting on XPC [Zhao 2009, PMID 19468048]
Downstream: ICL activates (+) Replication fork arrest by mrna stability [R?schle 2008, PMID 18805090]
Interacts with: DSB [PMID 19452447]; TLS [PMID 18068156]